L-Pipecolate (cpd00323) in ModelSEED biochemistry

formula C6H11NO2, charge 0, mass 128.0; SMILES O=C([O-])[C@@H]1CCCC[NH2+]1; InChIKey HXEACLLIILLPRG-YFKPBYRVSA-N

Synonyms: (2S)-piperidinium-2-carboxylate; (S)-pipecolate; (S)-pipecolic acid; (S)-2-carboxypiperidinium betaine; (S)-Piperidine-2-carboxylic acid; (S)-piperidine-2-carboxylate; 2-Piperidinecarboxylic acid; L-pipecolic acid

KEGG C00408; MetaCyc L-PIPECOLATE; ChEBI 61185; BiGG Lpipecol

Formed in:
- L-Lysine => NH3 + L-Pipecolate (rxn00319, EC 4.3.1.28)
- H+ + delta1-Piperideine-6-L-carboxylate + FADH2 => FAD + L-Pipecolate (rxn01581, EC 1.5.99.3)
- Slaframine => L-Pipecolate (rxn04573)
- L-Lysine => L-Pipecolate (rxn05850)
- 3 H+ + delta1-Piperideine-6-L-carboxylate <=> L-Pipecolate (rxn12064)
- 1-Indolizidinone => L-Pipecolate (rxn12065)
- H2O + (S)-Piperidine-2-carboxamide => NH3 + L-Pipecolate (rxn16524, EC 3.5.1.101)
- H2O + CPD-11620 => NH3 + L-Pipecolate (rxn21104, EC 3.5.1.101)
- NADPH + 2 H+ + delta1-Piperideine-6-L-carboxylate => NADP + L-Pipecolate (rxn45861)
Consumed in:
- NAD + L-Pipecolate <=> NADH + 2 H+ + delta1-Piperideine-2-carboxylate (rxn01578, EC 1.5.1.1, 1.5.1.21)
- NADP + L-Pipecolate <=> NADPH + 2 H+ + delta1-Piperideine-2-carboxylate (rxn01579, EC 1.5.1.1, 1.5.1.21)
- O2 + L-Pipecolate => H2O2 + H+ + delta1-Piperideine-6-L-carboxylate (rxn01580, EC 1.5.3.7)
- L-Pipecolate + A <=> delta1-Piperideine-6-L-carboxylate + AH2 (rxn06127, EC 1.5.99.3)
- L-Pipecolate + Acceptor <=> H+ + delta1-Piperideine-6-L-carboxylate + Donor-H2 (rxn20014, EC 1.5.99.3)
- ATP + L-Pipecolate + ACP <=> PPi + AMP + CPD-17983 (rxn43367)
- L-Pipecolate + NAD-P-OR-NOP <=> 2 H+ + delta1-Piperideine-2-carboxylate + NADH-P-OR-NOP (rxn44946)
- L-Pipecolate + Sulfur-Acceptors <=> 3 H+ + delta1-Piperideine-6-L-carboxylate + Donor-H2 (rxn49303)
- 2 NADPH + 4 H+ + Malonyl-CoA + L-Pipecolate => 2 H2O + 2 NADP + CoA + CO2 + 1-Indolizidinone (rxn55854)
- 3 NADPH + 5 H+ + Malonyl-CoA + L-Pipecolate => 2 H2O + 3 NADP + CoA + CO2 + (1R,8aS)-octahydroindolizin-1-ol (rxn56246)
- 3 NADPH + 5 H+ + Malonyl-CoA + L-Pipecolate => 2 H2O + 3 NADP + CoA + CO2 + (1S,8aS)-octahydroindolizin-1-ol (rxn56247)
- NADH + O2 + L-Pipecolate => H2O + NAD + N-hydroxy-L-pipecolate (rxn60484)